microRNA: hsa-miR-657
Species: Homo sapiens
Database: DIANA-TarBase

Experimentally supported targets (85):
- FRMD6 (FERM domain containing 6)
- ICAM1 (intercellular adhesion molecule 1)
- AHNAK (AHNAK nucleoprotein)
- TAPBP (TAP binding protein)
- PLAT (plasminogen activator, tissue type)
- PDGFC (platelet derived growth factor C)
- ABHD14A-ACY1 (ABHD14A-ACY1 readthrough)
- MIB1 (MIB E3 ubiquitin protein ligase 1)
- NANS (N-acetylneuraminate synthase)
- URB1 (URB1 ribosome biogenesis factor)
- SELENOF (selenoprotein F)
- GNAS (GNAS complex locus)
- DDX17 (DEAD-box helicase 17)
- ITM2B (integral membrane protein 2B)
- FLNA (filamin A)
- ATP2A2 (ATPase sarcoplasmic/endoplasmic reticulum Ca2+ transporting 2)
- TEAD1 (TEA domain transcription factor 1)
- RIN2 (Ras and Rab interactor 2)
- IREB2 (iron responsive element binding protein 2)
- DAB2 (DAB adaptor protein 2)
- CREBBP (CREB binding lysine acetyltransferase)
- CD68 (CD68 molecule)
- SPTAN1 (spectrin alpha, non-erythrocytic 1)
- WDR70 (WD repeat domain 70)
- TLN1 (talin 1)
- GPX4 (glutathione peroxidase 4)
- SYNRG (synergin gamma)
- PRKCSH (PRKCSH beta subunit of glucosidase II)
- PLEC (plectin)
- ARHGEF40 (Rho guanine nucleotide exchange factor 40)
- TIMP1 (TIMP metallopeptidase inhibitor 1)
- ZSWIM6 (zinc finger SWIM-type containing 6)
- ETS1 (ETS proto-oncogene 1, transcription factor)
- TRIO (trio Rho guanine nucleotide exchange factor)
- ATN1 (atrophin 1)
- MEGF6 (multiple EGF like domains 6)
- CTNNB1 (catenin beta 1)
- INTS1 (integrator complex subunit 1)
- CKAP5 (cytoskeleton associated protein 5)
- MAN2A1 (mannosidase alpha class 2A member 1)
- NUP188 (nucleoporin 188)
- GAPDH (glyceraldehyde-3-phosphate dehydrogenase)
- IQGAP1 (IQ motif containing GTPase activating protein 1)
- TNC (tenascin C)
- FBN1 (fibrillin 1)
- UBR4 (ubiquitin protein ligase E3 component n-recognin 4)
- TNRC18 (trinucleotide repeat containing 18)
- ZNFX1 (zinc finger NFX1-type containing 1)
- MYH9 (myosin heavy chain 9)
- NIBAN2 (niban apoptosis regulator 2)
- DDR2 (discoidin domain receptor tyrosine kinase 2)
- ABCF1 (ATP binding cassette subfamily F member 1)
- ARL6IP5 (ARF like GTPase 6 interacting protein 5)
- DUSP5 (dual specificity phosphatase 5)
- SCRN1 (secernin 1)
- NPTN (neuroplastin)
- NDEL1 (nudE neurodevelopment protein 1 like 1)
- FBLN1 (fibulin 1)
- CAB39 (calcium binding protein 39)
- KMT2D (lysine methyltransferase 2D)
- TTLL4 (tubulin tyrosine ligase like 4)
- CAMTA2 (calmodulin binding transcription activator 2)
- FN1 (fibronectin 1)
- LONP1 (lon peptidase 1, mitochondrial)
- TUBB4B (tubulin beta 4B class IVb)
- AMFR (autocrine motility factor receptor)
- B4GALT1 (beta-1,4-galactosyltransferase 1)
- HNRNPA0 (heterogeneous nuclear ribonucleoprotein A0)
- ARID1A (AT-rich interaction domain 1A)
- CAVIN1 (caveolae associated protein 1)
- WNT5A (Wnt family member 5A)
- CYBRD1 (cytochrome b reductase 1)
- CBX6 (chromobox 6)
- GRSF1 (G-rich RNA sequence binding factor 1)
- PRDX5 (peroxiredoxin 5)
- MGAT4B (alpha-1,3-mannosyl-glycoprotein 4-beta-N-acetylglucosaminyltransferase B)
- ZNF217 (zinc finger protein 217)
- CD44 (CD44 molecule (IN blood group))
- PCNA (proliferating cell nuclear antigen)
- LRP10 (LDL receptor related protein 10)
- STAU1 (staufen double-stranded RNA binding protein 1)
- ANKHD1-EIF4EBP3 (ANKHD1-EIF4EBP3 readthrough)
- VCP (valosin containing protein)
- NSUN2 (NOP2/Sun RNA methyltransferase 2)
- RPL15 (ribosomal protein L15)
